morphine-3-glucuronide
Mus musculus, Comparative Toxicogenomics Database, MeSH C018108

Morphine-3-glucuronide results in increased expression of protein:
- Il1b (PMID 19833175)
